ESR1-PELP1-SRC complex
Homo sapiens, CORUM

MNAR is a scaffold protein that mediates ER-Src interaction and plays an important role in the integration of ER action in Src-mediated signaling.

Synonyms: ERalpha-MNAR-SRC complex
Functions: nucleus; response to estradiol; cellular response to hormone stimulus; positive regulation of DNA-templated transcription
Drugs: Using luciferase reporter gene experiments in HepG2 cells, it was shown that estradiol (E2) increases the activity of the ESR1-PELP1-SRC complex (PMID: 14963108). The clinically approved drugs both, dasatinib and bosutinib, are Src/Abl kinase inhibitor drugs and induce anti-inflammatory macrophages by inhibiting the salt-inducible kinases (PMID: 24692691; 25351958). Dasatinib potently inhibits the proliferation of many Triple-negative breast cancer (TNBC) cell lines. Bosutinib reduced the efficacy of Dasatinib in triple-negative breast cancer cell lines (PMID: 24692691).
Cell line: HepG2 cells
Purification: pull down; luminiscence technology
Reference: PMID 14963108

Subunits (3):
- SRC (SRC proto-oncogene, non-receptor tyrosine kinase): Proto-oncogene tyrosine-protein kinase Src
- PELP1 (proline, glutamate and leucine rich protein 1): Proline-, glutamic acid- and leucine-rich protein 1
- ESR1 (estrogen receptor 1): Estrogen receptor
